A logical model

- ccbl: level 1 if S_53 = 1; otherwise 0
   inputs: erbb11 (activates)
   ErbB11 activates cCbl [1].
- pak1: level 1 if S_86 = 1 and S_103 = 1 or S_82 = 1 and S_103 = 1; otherwise 0
   inputs: grb2 (activates), nck (activates), raccdc42 (activates)
   Grb2 and raccdc42 can activate pak1, or alternately nck and raccdc42 can activate pak1 [1].
- dag: level 1 if S_76 = 1; otherwise 0
   inputs: plcg (activates)
   Active plcg produces DAG [1].
- erbb44: level 1 if S_102 = 1 and S_96 = 1 or S_61 = 1 and S_96 = 1 or S_83 = 1 and S_96 = 1 or S_13 = 1 and S_96 = 1 or S_14 = 1 and S_96 = 1 or S_64 = 1 and S_96 = 1 or S_50 = 1 and S_96 = 1; otherwise 0
   inputs: nrg3 (activates), erbb4 (activates), nrg1b (activates), nrg2b (activates), nrg1a (activates), bir (activates), nrg4 (activates), btc (activates)
   Bir, btc, nrg1a, nrg1b, nrg2a, nrg2b, nrg3, nrg4 are all positive regulators of erbb44, yet they all require erbb4 to be present to activate erbb44 [1].
- actinreorg: level 1 if S_37 = 1; otherwise 0
   inputs: limk1 (activates)
   Limk activates actinreorg [1].
- erbb34: level 1 if S_13 = 1 and S_52 = 1 and S_96 = 1 and not (S_62 = 1) or S_18 = 1 and S_52 = 1 and S_96 = 1 and not (S_62 = 1) or S_14 = 1 and S_52 = 1 and S_96 = 1 and not (S_62 = 1) or S_83 = 1 and S_52 = 1 and S_96 = 1 and not (S_62 = 1); otherwise 0
   inputs: erbb2 (inhibits), erbb3 (activates), erbb4 (activates), nrg1b (activates), nrg2b (activates), nrg1a (activates), nrg2a (activates)
   Nrg1a, nrg1b, nrg2a, and nrg2b are all positive regulators of erbb34. All positive regulators require the presence of both erbb3 and erbb4. Erbb2 is a negative regulator of erbb34 and is dominant over all positive regulators [1].
- p70s6_2: level 1 if S_22 = 1 and S_42 = 1 and S_77 = 1; otherwise 0
   inputs: p70s6_1 (activates), pdk1 (activates), mtor_rap (activates)
   mtor_rap, p70s6_1, and pdk1 must all be present to activate p70s6_2 [1].
- raf1: level 1 if S_23 = 1 and S_31 = 1 and not (S_89 = 1) or S_31 = 1 and S_48 = 1 and not (S_89 = 1); otherwise 0
   inputs: pak1 (activates), csrc (activates), ras (activates), aktd (inhibits)
   Both cSrc and pak1 serve as activators of raf1 in the presence of ras. Aktd deactivates raf1 and is dominant over all positive regulators [1].
- ship2d: level 1 if S_36 = 1; otherwise 0
   inputs: ship2 (activates)
   Ship2 activates ship2d [1].
- ras: level 1 if S_94 = 1 and not (S_65 = 1); otherwise 0
   inputs: sos1 (activates), rasgap (inhibits)
   Sos1 activates ras while sos 1 deactivates ras and is dominant over sos1 [1].
- mlk3: level 1 if S_103 = 1; otherwise 0
   inputs: raccdc42 (activates)
   Raccdc42 activates mlk3 [1].
- p90rsk: level 1 if S_73 = 1 and S_22 = 1; otherwise 0
   inputs: erk12 (activates), pdk1 (activates)
   Both erk12 and pdk1 are required for activation of p90rsk [1].
- mekk1: level 1 if S_103 = 1; otherwise 0
   inputs: raccdc42 (activates)
   Raccdc42 activates mekk1 [1].
- limk1: level 1 if S_23 = 1; otherwise 0
   inputs: pak1 (activates)
   PAK1 activates LIMK1 [1].
- gab1: level 1 if S_53 = 1 or S_82 = 1 or S_98 = 1; otherwise 0
   inputs: grb2 (activates), erbb11 (activates), pip3 (activates)
   ErbB11, grb2 and pip3 are all positive regulators of gab1 [1].
- ca: level 1 if S_69 = 1; otherwise 0
   inputs: ip3 (activates)
   Ip3 activates Ca [1].
- vav2: level 1 if S_53 = 1 and S_98 = 1 or S_49 = 1 and S_53 = 1; otherwise 0
   inputs: erbb11 (activates), pi34p2 (activates), pip3 (activates)
   Pip3 and pi34p2 are positive regulators of vav2 when erbb11 is present [1].
- hsp27: level 1 if S_57 = 1; otherwise 0
   inputs: mk2 (activates)
   Mk2 activates HSP27 [1].
- p70s6_1: level 1 if S_73 = 1 or S_55 = 1; otherwise 0
   inputs: jnk (activates), erk12 (activates)
   Erk12 and jnk each activate p70s6_1 [1].
- pro_apoptotic: level 1 if S_74 = 1; otherwise 0
   inputs: bad (activates)
   BAD is a positive regulator of pro_apoptotic [1].
- nucerk12: level 1 if S_73 = 1 and not (S_3 = 1); otherwise 0
   inputs: mkp (inhibits), erk12 (activates)
   Erk12 activates nucerk12 while mkp deactivates nucerk12 and is dominant over erk12 [1].
- ptend: level 1 if S_21 = 1; otherwise 0
   inputs: pten (activates)
   Pten activates ptend [1].
- rntre: level 1 if S_95 = 1 and S_53 = 1; otherwise 0
   inputs: erbb11 (activates), esp8r (activates)
   ErbB11 and esp8r are required for activation of rntre [1].
- pi34p2: level 1 if S_30 = 1 and S_71 = 1 and not (S_46 = 1); otherwise 0
   inputs: pi3k (activates), ptend (inhibits), ship2d (activates)
   Pi3k and ship2d are required for activation of pi34p2. Ptend is a negative regulator of pi34p2 and is dominant over both activators [1].
- p38: level 1 if S_66 = 1 or S_8 = 1 or S_79 = 1; otherwise 0
   inputs: mkk3 (activates), mkk4 (activates), mkk6 (activates)
   Mkk3, mkk4, and mkk6 each activate p38 [1].
- erbb11: level 1 if S_43 = 1 and (not (S_19 = 1) or S_104 = 1) and not (S_60 = 1) or S_17 = 1 and (S_104 = 1 or not (S_19 = 1)) and not (S_60 = 1) or S_59 = 1 and (S_104 = 1 or not (S_19 = 1)) and not (S_60 = 1) or S_34 = 1 and (not (S_19 = 1) or S_104 = 1) and not (S_60 = 1) or S_104 = 1 and not (S_19 = 1) or S_60 = 1 and not (S_19 = 1) or S_61 = 1 and (not (S_19 = 1) or S_104 = 1) and not (S_60 = 1) or S_64 = 1 and (S_104 = 1 or not (S_19 = 1)) and not (S_60 = 1) or S_85 = 1 and (S_104 = 1 or not (S_19 = 1)) and not (S_60 = 1) or not (S_17 = 1 or S_85 = 1 or S_59 = 1 or S_43 = 1 or S_19 = 1 or S_64 = 1 or S_34 = 1 or S_104 = 1 or S_60 = 1 or S_61 = 1); otherwise 0
   inputs: hbegf (activates), epr (activates), ar (activates), egf (activates), endocyt_degrad (inhibits), bir (activates), tgfa (activates), erbb1 (activates), shp1d (dual effect), btc (activates)
   Ar, bir, btc, egf, epr, hbegf, and tgfa are all positive regulators of erbb11 but all require the presence of erbb1 to activate erbb11. Shp1d and endocyto_degrad are negative regulators of erbb11 and are dominant over all positive regulators [1].
- cjun: level 1 if S_55 = 1; otherwise 0
   inputs: jnk (activates)
   Jnk activates cJun [1].
- jnk: level 1 if S_99 = 1 and S_66 = 1; otherwise 0
   inputs: mkk7 (activates), mkk4 (activates)
   Mkk4 and Mkk7 are both required to activate jnk [1].
- gsk3: level 1 if not (S_33 = 1 and S_81 = 1); otherwise 0
   inputs: akt (activates), p90rsk (inhibits)
   Both akt and p90rsk are negative regulators of gsk3 [1].
- mk2: level 1 if S_51 = 1; otherwise 0
   inputs: p38 (activates)
   p38 is an activator of mk2 [1].
- creb: level 1 if S_33 = 1 or S_57 = 1; otherwise 0
   inputs: mk2 (activates), p90rsk (activates)
   P90rsk and mk2 are activators of CREB [1].
- shp1d: level 1 if S_101 = 1; otherwise 0
   inputs: shp1 (activates)
   Shp1 activates shp1d [1].
- ap1: level 1 if S_11 = 1 and S_54 = 1; otherwise 0
   inputs: cjun (activates), cfos (activates)
   cfos and cjun must be active to activate AP1 [1].
- rasgap: level 1 if S_38 = 1 and not (S_88 = 1); otherwise 0
   inputs: gab1 (activates), shp2 (inhibits)
   Gab1 activates rasgap, while shp2 deactivates rasgap and is dominant over gab1 [1].
- mkk4: level 1 if S_32 = 1 or S_35 = 1 or S_2 = 1; otherwise 0
   inputs: mekk1 (activates), mekk4 (activates), mlk3 (activates)
   Mekk1, mekk4, and mlk3 each activate mkk4 [1].
- stat1: level 1 if S_53 = 1 and S_48 = 1; otherwise 0
   inputs: erbb11 (activates), csrc (activates)
   ErbB11 dimer can activate Stat1 when cSrc is active [1].
- cmyc: level 1 if S_45 = 1 and not (S_56 = 1); otherwise 0
   inputs: gsk3 (inhibits), nucerk12 (activates)
   Nucerk12 is a positive regulator of cMYC. Gsk3 is a negative regulator and is dominant over nucerk12 [1].
- ip3: level 1 if S_76 = 1; otherwise 0
   inputs: plcg (activates)
   Plcg activates Ip3 [1].
- pi3k: level 1 if S_31 = 1 and S_70 = 1 or S_27 = 1 and S_70 = 1 or S_97 = 1 and S_70 = 1 or S_91 = 1 and S_70 = 1 or S_70 = 1 and S_38 = 1; otherwise 0
   inputs: pi3kr (activates), erbb13 (activates), gab1 (activates), ras (activates), erbb23 (activates), erbb34 (activates)
- erbb24: level 1 if S_34 = 1 and S_62 = 1 and S_96 = 1 or S_18 = 1 and S_62 = 1 and S_96 = 1 or S_64 = 1 and S_62 = 1 and S_96 = 1 or S_61 = 1 and S_62 = 1 and S_96 = 1 or S_43 = 1 and S_62 = 1 and S_96 = 1 or S_13 = 1 and S_62 = 1 and S_96 = 1 or S_17 = 1 and S_62 = 1 and S_96 = 1 or S_14 = 1 and S_62 = 1 and S_96 = 1 or S_83 = 1 and S_62 = 1 and S_96 = 1 or S_85 = 1 and S_62 = 1 and S_96 = 1 or S_50 = 1 and S_62 = 1 and S_96 = 1 or S_102 = 1 and S_62 = 1 and S_96 = 1; otherwise 0
   inputs: erbb4 (activates), nrg1b (activates), epr (activates), nrg2b (activates), nrg2a (activates), nrg1a (activates), bir (activates), tgfa (activates), erbb2 (activates), hbegf (activates), nrg3 (activates), egf (activates), nrg4 (activates), btc (activates)
   Bir, btc, egf, epr, hbegf, nrg1a, nrg1b, nrg2a, nrg2b, nrg3, nrg4, tgfa are all activators or erbb24, however they all require both erbb2 and erbb4 to be active for erbb24 to be activated [1].
- erk12: level 1 if S_9 = 1; otherwise 0
   inputs: mek12 (activates)
   MEK12 activates erk1/2 [1].
- bad: level 1 if not (S_23 = 1 and S_81 = 1); otherwise 0
   inputs: akt (activates), pak1 (inhibits)
   Akt is a negative regulator of BAD in the presence of pak1 [1].
- plcg: level 1 if S_53 = 1; otherwise 0
   inputs: erbb11 (activates)
   ErbB11 activates plcg [1].
- mtor_rap: level 1 if S_78 = 1 and S_93 = 1; otherwise 0
   inputs: mtorr (activates), rheb (activates)
   Rheb and mTOR activate the mtor-raptor complex [1].
- rheb: level 1 if not (S_10 = 1); otherwise 0
   inputs: tsc1_tsc2 (inhibits)
   tsc1_tsc2 deactivates rheb [1].
- mkk6: level 1 if S_32 = 1; otherwise 0
   inputs: mlk3 (activates)
   Mlk3 activates mkk6 [1].
- akt: level 1 if S_49 = 1 and S_5 = 1 and S_22 = 1 and not (S_80 = 1) or S_22 = 1 and S_5 = 1 and S_98 = 1 and not (S_80 = 1); otherwise 0
   inputs: pp2a (inhibits), mtor_ric (activates), pi34p2 (activates), pip3 (activates), pdk1 (activates)
   Pip34p2 and pip3 are positive regulators that depend upon the presence of pdk1 and mtor_ric to activate Akt. The negative regulation of pp2a is dominant over all positive regulators. [1].
- grb2: level 1 if S_53 = 1 or S_6 = 1 or S_91 = 1 or S_25 = 1 or S_97 = 1 or S_1 = 1 or S_84 = 1 or S_72 = 1 or S_27 = 1; otherwise 0
   inputs: erbb11 (activates), erbb24 (activates), erbb13 (activates), erbb44 (activates), erbb23 (activates), erbb12 (activates), shc (activates), erbb14 (activates), erbb34 (activates)
   Shc and ErbB dimers (11,12,13,14,23,24,34) are all positive regulators of grb2 [1].
- erbb14: level 1 if S_13 = 1 and S_96 = 1 and S_104 = 1 and not (S_62 = 1 or S_60 = 1) or S_50 = 1 and S_96 = 1 and S_104 = 1 and not (S_62 = 1 or S_60 = 1) or S_34 = 1 and S_96 = 1 and S_104 = 1 and not (S_62 = 1 or S_60 = 1) or S_14 = 1 and S_96 = 1 and S_104 = 1 and not (S_62 = 1 or S_60 = 1) or S_85 = 1 and S_96 = 1 and S_104 = 1 and not (S_62 = 1 or S_60 = 1) or S_83 = 1 and S_96 = 1 and S_104 = 1 and not (S_62 = 1 or S_60 = 1) or S_43 = 1 and S_96 = 1 and S_104 = 1 and not (S_62 = 1 or S_60 = 1) or S_18 = 1 and S_96 = 1 and S_104 = 1 and not (S_62 = 1 or S_60 = 1); otherwise 0
   inputs: erbb2 (inhibits), nrg1b (activates), erbb4 (activates), epr (activates), nrg2b (activates), nrg2a (activates), nrg1a (activates), egf (activates), nrg4 (activates), tgfa (activates), erbb1 (activates), shp1d (inhibits)
   Egf, epr, nrg1a, nrg1b, nrg2a, nrg2b, nrg4 and tgfa are all positive regulators of erbb14, however they all require both erbb1 and erbb2 to activate erbb14. Shp1d and erbb2 are negative regulators of erbb14 and are dominant over all positive regulators [1].
- nck: level 1 if S_53 = 1 or S_84 = 1 or S_25 = 1; otherwise 0
   inputs: erbb11 (activates), erbb44 (activates), erbb14 (activates)
   ErbB11, erbB14, and ErbB44 each activate nck [1].
- stat5: level 1 if S_53 = 1 and S_48 = 1 or S_72 = 1 and S_48 = 1; otherwise 0
   inputs: erbb11 (activates), erbb24 (activates), csrc (activates)
   Stat5 has to routes of activation: ErbB11 dimer can activate Stat5 when cSrc is active, or ErbB24 dimer can activate Stat5 when cSrc is active [1].
- shp2: level 1 if S_38 = 1; otherwise 0
   inputs: gab1 (activates)
   Gab1 activates shp2 [1].
- aktd: level 1 if S_81 = 1; otherwise 0
   inputs: akt (activates)
   Reaction that is only included for modeling the time delay Akt deactivates Raf1 [1].
- rin1: level 1 if S_31 = 1; otherwise 0
   inputs: ras (activates)
   Ras activates rin1 [1].
- erbb13: level 1 if S_85 = 1 and S_52 = 1 and S_104 = 1 and not (S_62 = 1 or S_60 = 1) or S_18 = 1 and S_52 = 1 and S_104 = 1 and not (S_62 = 1 or S_60 = 1) or S_59 = 1 and S_52 = 1 and S_104 = 1 and not (S_60 = 1) or S_34 = 1 and S_52 = 1 and S_104 = 1 and not (S_62 = 1 or S_60 = 1) or S_61 = 1 and S_52 = 1 and S_104 = 1 and not (S_62 = 1 or S_60 = 1) or S_43 = 1 and S_52 = 1 and S_104 = 1 and not (S_62 = 1 or S_60 = 1) or S_13 = 1 and S_52 = 1 and S_104 = 1 and not (S_62 = 1 or S_60 = 1) or S_14 = 1 and S_52 = 1 and S_104 = 1 and not (S_62 = 1 or S_60 = 1); otherwise 0
   inputs: erbb2 (inhibits), erbb3 (activates), epr (activates), nrg1b (activates), ar (activates), nrg2a (activates), nrg1a (activates), egf (activates), tgfa (activates), erbb1 (activates), btc (activates), shp1d (inhibits)
   Ar, btc, egf, epr, nrg1a, nrg1b, nrg2a, tgfa are all activators of erbb13, however they all require both erbb1 and erbb3 to be active to activate erbb13. Shp1d is a negative regulator of erbb13 and is dominant over all positive regulators [1].
- pkc: level 1 if S_22 = 1 and S_24 = 1 and S_39 = 1; otherwise 0
   inputs: dag (activates), ca (activates), pdk1 (activates)
   Ca2+, DAG and pdk1 are all required for the activation of PKC [1].
- sos1: level 1 if S_75 = 1 and S_82 = 1 and not (S_12 = 1); otherwise 0
   inputs: grb2 (activates), sos1r (activates), p90rskerk12d (inhibits)
   Sos1r activates sos1 when grb2 is active. p90rskerk12d is a negative regulator of sos1 [1].
- erbb23: level 1 if S_61 = 1 and S_62 = 1 and S_52 = 1 or S_85 = 1 and S_62 = 1 and S_52 = 1 or S_64 = 1 and S_62 = 1 and S_52 = 1 or S_13 = 1 and S_62 = 1 and S_52 = 1 or S_14 = 1 and S_62 = 1 and S_52 = 1 or S_83 = 1 and S_62 = 1 and S_52 = 1; otherwise 0
   inputs: erbb2 (activates), erbb3 (activates), epr (activates), nrg1b (activates), nrg2b (activates), nrg1a (activates), bir (activates), btc (activates)
   Bir, btc, epr, nrg1a, nrg1b, nrg2b are all positive regulators of erbb23, however, all positive regulators require the presence of both erbb2 and erbb3 to activate erbb23 [1].
- pip3: level 1 if S_71 = 1 and not (S_46 = 1 or S_30 = 1); otherwise 0
   inputs: pi3k (activates), ptend (inhibits), ship2d (inhibits)
   PI3K phosphorylates PI(4,5)P2 at the D3 position and thus generates PIP3 (Vanhaesebroeck et al, 1997). Since PI(4,5)P2 is one of the major phosphorylated forms of PtdIns (Tolias & Cantley, 1999) we assume that it is al
- mkk7: level 1 if S_35 = 1; otherwise 0
   inputs: mekk1 (activates)
   Mekk1 activates mkk7 [1].
- elk1: level 1 if S_45 = 1 and not (S_7 = 1); otherwise 0
   inputs: pp2b (inhibits), nucerk12 (activates)
   Nucerk12 activates ELK1, while pp2b deactivates ELK1 and is dominant over nucerk12 [1].
- shp1: level 1 if S_53 = 1; otherwise 0
   inputs: erbb11 (activates)
   Shp1 is activated by erbb11 [1].
- raccdc42: level 1 if S_4 = 1 or S_40 = 1; otherwise 0
   inputs: vav2 (activates), sos1esp8e3b1 (activates)
   Both vav2 and sos1esp8e3b1 are activators of raccdc42 [1].

This is EGFR & ErbB Signaling (SBML model, repository sybila/biodivine-boolean-models).

Publication: PMID 19662154

The epidermal growth factor receptor (EGFR) signaling pathway is probably the best-studied receptor system in mammalian cells, and it also has become a popular example for employing mathematical modeling to cellular signaling networks. Dynamic models have the highest explanatory and predictive potential; however, the lack of kinetic information restricts current models of EGFR signaling to smaller sub-networks. This work aims to provide a large-scale qualitative model that comprises the main and also the side routes of EGFR/ErbB signaling and that still enables one to derive important functional properties and predictions. Using a recently introduced logical modeling framework, we first examined general topological properties and the qualitative stimulus-response behavior of the network. With species equivalence classes, we introduce a new technique for logical networks that reveals sets of nodes strongly coupled in their behavior. We also analyzed a model variant which explicitly accounts for uncertainties regarding the logical combination of signals in the model. The predictive power of this model is still high, indicating highly redundant sub-structures in the network. Finally, one key advance of this work is the introduction of new techniques for assessing high-throughput data with logical models (and their underlying interaction graph). By employing these techniques for phospho-proteomic data from primary hepatocytes and the HepG2 cell line, we demonstrate that our approach enables one to uncover inconsistencies between experimental results and our current qualitative knowledge and to generate new hypotheses and conclusions. Our results strongly suggest that the Rac/Cdc42 induced p38 and JNK cascades are independent of PI3K in both primary hepatocytes and HepG2. Furthermore, we detected that the activation of JNK in response to neuregulin follows a PI3K-dependent signaling pathway. (part 4 of 4)